Acetaminophen (part 2 of 8)
Homo sapiens, Comparative Toxicogenomics Database, MeSH D000082

- AADAT, ACADSB, ACAT1, ACBD3, ACP6, ACSM3, ACSM5, ACSS1, AGMAT, AGPAT5, AGXT, AIFM1, AIFM2, AK4, AKAP1, ALDH1B1, ALDH2, ALDH6A1, AMT, ARSB, ATP5F1B, ATP5F1E, ATP5IF1, ATP5ME, ATP7B, AUH, BDH1, BNIP3, BNIP3L, C1QBP, CA5A, CARS2, CERT1, CHDH, CISD1, CKMT2, CLN3, CLPP, COA3, COA6, COG8, COQ3, COQ4, COX10, COX11, COX5A, CPS1, CRLS1, CSDE1, CYB5A, CYP27B1, DAP3, DECR1, DGLUCY, DHRS1, DNAJA3, DNAJC19, DTD1, EARS2, ECH1, EHHADH, EMC8, ENDOG, ENOSF1, FAM110B, TIMCC, FDX2, FIS1, FPGS, FXN, GATB, GFER, GLOD4, GLUD2, GLYCTK, GPRC5C, GRPEL1, GRPEL2, HARS2, HEBP2, HKDC1, HSD17B10, HSD17B4, HSPA9, HSPE1, IDH3B, ILF3, IMMP1L, ISOC2, IVD, KGD4, LETM1, LONP1, LRRC59, LYPLA1, LYRM4, MAOB, MCCC1, MCCC2, MCEE, METAP1D, METTL17, MMADHC, MPC2, MRPL1, MRPL11, MRPL12, MRPL19, MRPL28, MRPL3, MRPL32, MRPL34, MRPL35, MRPL44, MRPL48, MRPL50, MRPL54, MRPL9, MRPS12, MRPS15, MRPS2, MRPS23, MRPS26, MRPS27, MRPS28, MRPS30, MRPS35, MRPS5, MRPS7, MRPS9, MRS2, MSRB3, MTARC1, MTPAP, MTRF1, MTRR, MTX3, MYG1, NADK2, NAGS, NDUFA1, NDUFA9, NDUFAF4, NDUFAF5, NDUFAF7, NDUFB10, NDUFB7, NDUFB9, NDUFC1, NDUFC2 (PMID 25704631)
- NDUFS2, NDUFS8, NIPSNAP1, NR3C1, NSD3, NTHL1, OXCT1, OXSM, P4HA1, PABPN1, PARL, PCCA, PCCB, PDHA1, PDHX, PDK1, PDK2, PEBP1, PECR, PHB1, PHB2, PMPCB, POLDIP2, PPA2, PPIF, PRDX4, PRDX5, PSMA6, PSMC4, PTCD3, PYURF, QTRT1, RAF1, RALGAPA1, RARS2, SARDH, SARS2, SCO1, SCO2, SFXN2, SFXN3, SLC25A15, SLC25A30, SLC25A32, SLC25A36, SLC25A38, SLC25A43, SLC25A6, SLC9B2, SMDT1, STARD13, STOML2, SUCLG2, SUPV3L1, SYNJ2, TAMM41, TARS2, TAT, TFAM, TIMM10, TIMM10B, TIMM44, TIMM9, TOMM20, TOMM5, TOMM70, TRIT1, TRMU, TRNT1, TSFM, UQCR10, USP30, WARS2, YARS2, YME1L1, YRDC, ZFHX3 (PMID 25704631)
- AARS2, ATP5MC2, ATP5MC3, ATP5MG, MT-ATP6, MT-ATP8, COX16, COX7A1, COXFA4, ETFDH, FCER1G, FCGR2A, FCGR2B, FCGR2C, FCGR3A, FDX1, GPX1, IL10RA, IL13RA1, IL18, IL18R1, IL1RAP, IL1RN, ISCU, MRPL14, MRPL17, MRPL18, MRPL20, MRPL21, MRPL36, MRPL37, MRPL42, MRPL45, MRPL47, MRPL51, MRPL53, MRPS18A, MRPS18C, MRPS21, MRPS22, MRPS24, MRPS33, MT-ND1, MT-ND2, MT-ND3, NDUFA11, NDUFA3, NDUFAB1, NDUFAF3, NDUFB11, NDUFB6, NDUFB8, NDUFS4, NDUFS5, SURF1, TNFSF13, TNFSF13B, UQCRB, UQCRFS1 (PMID 31059760)
- AGA, API5, ARF6, BUB1, C3, CFH, CTNNB1, EGR1, F11, FGA, FLT1, GCLC, IFNGR1, IL33, JUN, MAPK8, MAPK9, PAWR, PIK3R1, PROC, RB1CC1, RDX, SAA2, SELENOP, SERPING1, SH3BP5, SMAD4, TBK1, TIMP3 (PMID 27761495)
- ACAT2, ALDH18A1, ANG, ATP5MF, CALU, CDK4, CYC1, DAD1, GLRX, GLT8D1, GLUD1, GSTO1, LDHA, MGST1, PRELID1, PSME3, RPS6KA3, SCFD1, SEC13, SEC23A, SERPINA6, SQLE, SRSF1, STRBP, TFDP1, TM9SF1, TMEM97, UQCRC2 (PMID 11793227)
- MIR1249, MIR1260A, MIR1260B, MIR1273H, MIR1304, MIR1306, MIR1343, MIR141, MIR142, MIR150, MIR18A, MIR191, MIR222, MIR301A, MIR30B, MIR328, MIR342, MIR4433B, MIR5196, MIR625, MIR6741, MIR6852, MIR744, MIR766, MIR7977, MIR93, MIRLET7D (PMID 28545106)
- CYP3A7, ELL2, GTF2H2B, HNRNPD, HNRNPU, HSBP1L1, IGF1, PDSS2 (PMID 26497421)
- BCAR3, RND3, SLC1A7, SORL1, VEGFB, YARS1 (PMID 25596134)
- DEPP1, HPN, INHBE, SERPINA3, SLC2A3, TAGLN (PMID 17175557)
- CEBPB, RPS6KA2, STAT3, UBB (PMID 38614205)
- AFP, AMIGO2 (PMID 30008028)
- CYP19A1, HSD3B1 (PMID 33098425)
- DNMT3B, TFAP2C (PMID 29665328)
- ACE2 (PMID 32808185)
- BCL2 (PMID 9444671)
- CYP1A2 (PMID 32112222)
- GSTA1 (PMID 31385618)
- LCN2 (PMID 27888128)
- LINC00844 (PMID 32222775)
- MIR382 (PMID 26489516)
- MYC (PMID 20732408)
- PTGS1 (PMID 17175104)
- RAD9A (PMID 33971260)
- SQSTM (PMID 25881548)
- TCP1 (PMID 21163907)

Acetaminophen results in increased expression of mRNA:
- ABCD1, ABHD12, ABHD2, ABI2, ACAP2, ACAP3, ACBD7, ACD, ACER2, ACER3, ACSBG1, ACSL1, ACTA2, ADAM15, ADAMTS4, ADAMTS9, ADARB1, ADAT1, ADD1, ADD3, ADGRG1, AFG2A, AGBL2, AGBL5, AGFG1, AGFG2, AGO4, AHCY, AHDC1, AIDA, AK1, AKAP10, AKAP7, AKIP1, AKIRIN1, AKR1B1, AMFR, AMMECR1L, AMZ2, ANAPC16, ANKFY1, ANKH, ANKRD13C-DT, ANKRD26, ANKS1A, ANKS6, ANLN, ANXA4, AP1G2, AP1S1, AP1S3, AP2A1, AP3D1, APAF1, APBB2, APEX2, APLP1, APLP2, APMAP, APOBEC3B, APOBEC3C, AQP7, AQR, AREL1, ARHGAP11A, ARHGAP11B, ARHGAP19, ARHGEF3, ARID3A, ARID4A, ARL15, ARL8A, ARPC1A, ARRB1, ARRB2, ARRDC4, ARVCF, AS3MT, ASAH1, ASAP3, ASB16-AS1, ASCC3, ASF1B, ASPH, ASPM, ASXL1, ATAD2, ATAD5, ATG16L1, ATG16L2, ATG4A, ATP10D, ATP13A1, ATP1A1, ATP6AP2, ATP6V1D, ATP8B2, ATXN7L1, AUNIP, AXL, B2M, B3GAT3, B4GALT5, BACE1, BAIAP2, BAX, BBS2, BBS7, BCL7B, BGN, BICD2, BIRC5, BLM, BLOC1S2, BMP1, BMPR2, BORA, BRAP, BRCA1, BRCA2, BRD7, BRI3BP, BRIP1, BRMS1L, BTBD8, BTBD9, BTG2, BTG3, BUB1, BUB1B, BUB3, C11orf24, C18orf54, C1orf210, C21orf58, C22orf46P, C2CD3, C4orf33, C5orf34, C6orf47, C6orf89, C9orf78, CABLES2, CALCOCO2, CALHM1, CAMTA1, CAP1, CAPN2, CASP8AP2, CBFB (PMID 22230336)
- CBL, CBX5, CCDC14, CCDC148, CCDC150, CCDC18, CCDC28A, CCDC47, CCDC51, CCDC77, CCHCR1, CCNB1, CCNE1, CCNE2, CCNF, CCP110, CD151, CD3D, CD58, CD59, CD99L2, CDC25A, CDC25B, CDC27, CDC37, CDC42BPG, CDC45, CDC6, CDCA2, CDCA5, CDCA8, CDIP1, CDK1, CDK10, CDK5RAP2, CDK9, CDKN3, CDT1, CEL, CEMIP, CENPA, CENPE, CENPF, CENPI, CENPK, CENPN, CENPO, CENPU, CENPW, CEP128, CEP152, CEP170B, CEP192, CEP250, CEP295, CEP55, CEP70, CEP72, CEP76, CEP78, CEP85, CEP89, CEP97, CERK, CHAF1A, CHAF1B, CHEK2, CHMP1A, CHN2, CHST6, CHTF18, CIP2A, CIT, CKAP2, CKAP2L, CKM, CKS1B, CLCC1, CLDN12, CLEC16A, CLIC3, CLPTM1, CLSPN, CLSTN1, CLTRN, CMBL, CMTM4, CNEP1R1, CNPY3, CNTROB, COCH, COG4, COL7A1, COMMD2, COMP, COPS8, COX8A, CPAP, CPLANE1, CPNE2, CPVL, CRIP2, CRK, CRTC3, CRY1, CSNK1D, CSTA, CSTF2, CTC1, CTDSPL2, CTSH, CTSV, CWC25, CYB561A3, CYB561D2, CYB5D2, CYB5R1, CYFIP2, CYGB, CYP20A1, CYP2C9, CYP3A43, CYP3A7, CYP4F12, CYP4F3, CYTH1, CYTH2, CYTH3, DAG1, DAO, DBF4B, DBT, DCAKD, DCBLD2, DCLRE1B, DCLRE1C, DCXR, DDB2, DDHD1, DDIAS, DDX60, DEFB115, DEGS1, DEPDC5, DGKA, DGKD, DGKZ, DHFR, DHRS1, DHRS2 (PMID 22230336)
- DIAPH3, DLX2, DMAC2L, DMGDH, DMPK, DMXL2, DNAJB5, DNAJC21, DNAJC9, DNAL1, DNASE1, DNMBP, DNMT1, DNMT3B, DOP1B, DPF2, DPM2, DPP3, DPP9, DPYSL4, DRAM1, DRAP1, DROSHA, DSCC1, DSE, DSN1, DTL, DTNB, DTYMK, DUOX2, DYNLRB1, DYNLT1, E2F1, E2F2, E2F7, EAPP, ECE1, ECT2, EED, EEPD1, EFCAB10, EFEMP2, EFR3A, EI24, EIF2AK2, EIF2AK4, EIF4G3, ELAVL1, ELF4, ELMO2, ELMOD3, ELOC, ELOVL1, ELOVL2, ELOVL7, ELP6, EMC3, EME1, EPHB4, EPHX1, EPS8, ERCC3, ERCC6L, ERGIC2, ESCO2, ESPL1, ESYT1, EVI5, EVI5L, EXO1, EXO5, EXOC1, EXOC6B, EXT2, EYA3, EZR, FAAH, FAAP24, FAM114A2, FAM161A, FAM171A2, MIMS2, FAM222B, FAM227B, FAM234A, FAM50A, FAM76A, SACK1G, FANCA, FANCB, FANCD2, FANCI, FANCM, FARP2, FAS, FAXDC2, FBH1, FBLIM1, FBLN1, FBXL21P, FBXO22, FBXO43, FBXO44, FBXO5, FBXW7, FDXR, FEN1, FGFR3, FHIP2B, FIGNL1, FITM2, FKRP, FLCN, FLYWCH1, FMNL3, FN3KRP, FOXK1, FOXM1, FRMD5, FRMD8, FRMPD2, FRYL, FUCA1, FURIN, FXYD2, FYN, G2E3, G6PD, GAB1, GABARAPL2, GAL3ST1, GAL3ST4, GALE, GALNS, GALNT11, GAS2L3, GASK1B, GATAD2B, GATC, GCNT3, GDI1, GEN1, GGA3, GGH, GGT7, GINM1, GINS1, GINS2, GINS3, GIT1 (PMID 22230336)
- GLB1L, GLCE, GLS2, GLYR1, GM2A, GMFG, GNA12, GNAI2, GNB5, GNPTG, GNS, GOT1, GPAT4, GPATCH1, GPC1, GPR137C, GPR157, GPR17, GPRC5B, GPSM2, GPX2, GPX3, GRAP, GRINA, GRN, GSKIP, GTF2H5, GTF3C5, GTSE1, GUSB, GXYLT1, GYG1, HAMP, HASPIN, HAT1, HAUS6, HCAR3, HCFC2, HCP5, HEATR6, HELLS, HELZ2, HERC3, HES1, HEXB, HIF1AN, HIP1R, HJURP, HMGCL, HMGN2, HMMR, HP1BP3, HR, HROB, HSD17B11, HSD17B2, HSF1, HSP90AA2P, HSPBAP1, HYCC1, HYLS1, ICAM1, ICAM4, ID2, IDI1, IFI27L1, IFI6, IKBIP, IL10RB, IL17RB, IL37, INKA2, INPP4A, INPP5D, INTS6, INTS7, IP6K3, IPO13, IPO9, IQGAP3, IRF2, IRS1, ISCU, ISYNA1, ITFG1, ITGA3, ITM2C, ITPR1, IZUMO1, JADE3, JAK1, JAK3, JPT1, KANK2, KAT2B, KATNA1, KATNAL1, KCNN4, KCTD10, KCTD11, KCTD13, KDM2B, KIAA0513, KIAA0753, KIAA1191, KIAA1328, KIAA1671, KIF11, KIF14, KIF15, KIF18A, KIF18B, KIF20A, KIF20B, KIF23, KIF24, KIF2C, KIF3A, KIF4A, KIFC1, KLC2, KNL1, KNSTRN, KNTC1, KREMEN1, KRT15, LAMP2, LAMP3, LARP6, LCMT1, LCN15, LDLRAD1, LDLRAP1, LGALSL, LGI4, LGMN, LIG1, LIN37, LINC00339, LINC00467, LINC01560, LINC03040, LIPA, LIPF, LIPH, LMBR1, LPCAT3, LRP10, LRP4, LRPAP1 (PMID 22230336)
- LRRC14, LRRCC1, LUZP1, LY6D, LYSET, M6PR, MACROH2A1, MAK, MAN2B2, MANBA, MANSC1, MAP1S, MAP2K7, MAP3K12, MAP3K3, MAPK13, MAPK1IP1L, MAPK8IP3, MAPRE3, MARCHF2, MARK4, MARVELD2, MAST3, MASTL, MAVS, MBD4, MBNL3, MCAM, MCFD2, MCM10, MCM3, MCM4, MCM8, MCOLN1, MDC1, MDM2, MED21, MED29, MEGF9, MELK, MELTF, MET, METTL23, METTL27, MFAP2, MFGE8, MFHAS1, MFSD11, MFSD12, MGME1, MIB2, MICA, MICAL2, MICAL3, MICALL1, MICB, MICOS10, MIR600HG, MKI67, MKNK1, MLEC, MLH1, MND1, MOB1A, MORC4, MOSMO, MOSPD2, MPHOSPH6, MPHOSPH9, MPP1, MPV17, MPV17L2, MR1, MRE11, MRNIP, MRTFA, MRTFB, MSH2, MSH6, MSL2, MSMB, MTBP, MTCH1, MTCL1, MTCL2, MTERF2, MTERF4, MTFR2, MTRFR, MUC13, MUC21, MUL1, MYBL1, MYO1D, MYO1E, MYO5A, MYO6, NABP1, NAGA, NAGK, NANS, NAP1L1, NARF, NAXE, NBL1, NCAPD2, NCAPD3, NCAPG, NCAPG2, NCAPH, NCAPH2, NCLN, NCOA1, NCOA3, NCOR2, NDUFA8, NECTIN4, NEIL3, NEK1, NEK2, NEK4, NEK9, NEMP1, NEMP2, NEO1, NETO2, NEU1, NEU3, NFKBIL1, NHERF2, NIN, NLK, NOD1, NOM1, NOSIP, NOTCH1, NPAT, NPC1L1, NPLOC4, NPNT, NR3C1, NRSN1, NSD2, NSD3, NSF, NSUN5, NT5DC2, NUCB2, NUDT1, NUDT5 (PMID 22230336)
- NUDT9, NUF2, NUFIP2, NUMA1, NUP153, NUP188, NUP205, NUP210, NUP214, NUP62CL, NUP98, NUSAP1, NXPH3, ODF2, OIP5, OR2B2, OR2L2, OR2M7, OR2W1, OR52N4, ORC3, ORC6, OSBPL3, OSBPL7, OSTM1, OXR1, P2RX4, P4HA2, PABIR2, PACSIN2, PAK5, PALM, PAPPA-AS1, PARD6G, PARP2, PARPBP, PASK, PATJ, PBX3, PCDH1, PCED1A, PCID2, PCNA, PCNP, PCNX1, PDCL, PDE4C, PDK3, PDLIM1, PEX1, PEX11B, PGAP1, PGBD1, PGF, PGM2L1, PHC1, PHC3, PHF13, PHF6, PHF7, PHTF2, PI15, PI4K2A, PI4K2B, PI4KB, PIDD1, PIEZO1, PIGK, PIGM, PIGT, PIGX, PIGZ, PILRB, PIN1, PINK1, PIP4K2A, PIP4K2C, PIP4P1, PITPNA, PITPNC1, PITPNM1, PITRM1, PKMYT1, PLA2G15, PLCG1, PLD3, PLEKHA5, PLEKHA6, PLEKHH1, PLEKHH2, PLEKHM2, PLGRKT, PLK4, PLOD1, PLPPR2, PLTP, PLXNA3, PLXNB2, PMEL, PNPLA6, POC1A, POC5, POGLUT2, POGZ, POLA2, POLD3, POLE, POLE2, POLG, POLG2, POLH, POLQ, POMGNT1, PON3, PORCN, PPP1R18, PPP1R3B, PPP1R7, PPP2R3B, PPP2R5D, PPP4R4, PPT1, PRC1, PRIM1, PRKCSH, PRPSAP2, PRR11, PRRC2A, PSIP1, PSMB8, PSMC4, PSRC1, PSTPIP2, PTAFR, PTCHD4, PTGR2, PTK2B, PTPDC1, PTPN11, PTPN3, PTPRU, PXK, PXN, QSOX2, R3HDM4, RAB27A, RAB2B, RAB33B, RAB35, RABGAP1 (PMID 22230336)
- RABGEF1, RACGAP1, RACGAP1P1, RAD18, RAD51, RAD51AP1, RAD51C, RAD54B, RAD54L, RAI14, RALGAPB, RALGDS, RAMAC, RANBP10, RANGAP1, RAPH1, RARRES2, RASSF1, RB1, RBBP5, RBBP7, RBL1, RBM38, RBPMS2, RCBTB1, RCCD1, RCOR1, REEP2, REEP4, RER1, RERE, RETREG3, RETSAT, RFC2, RFC3, RFC4, RFC5, RFWD3, RGS12, RHBDF1, RHOBTB2, RHOQ, RIBC2, RIC1, RIC8A, RINL, RIPOR1, RIPPLY2, RMC1, RMI1, RNF141, RNF144B, RNF168, RNF17, RNF20, RNF26, RNF34, RNF38, RNFT2, ROBO1, RPA2, RPL13, RPP30, RPS6KA1, RPS6KC1, RRAD, RRAGC, RRAS, RRM1, RRM2B, RRP36, RSPH3, RTKN2, RTTN, RUVBL2, SACS, SAMD4A, SAP130, SARAF, SASS6, SAV1, SBF1, SCAMP2, SCAPER, SCARB2, SCARNA9, SCLT1, SCML2, SCNN1A, SCPEP1, SCRIB, SDC1, SDF2, SEC22A, SEC22C, SEC61A1, SELENON, SEMA3B, SEMA3F, SEMA4F, SEMA6A, SENP2, SERINC3, SERTAD3, SF3A1, SFN, SFXN5, SGCB, SGO1, SGO2, SH3GLB2, SH3PXD2B, SHCBP1, SHKBP1, SHMT1, SIAE, SIK2, SIMC1, SKA1, SKA2, SKA3, SLC12A2, SLC13A1, SLC15A4, SLC16A6, SLC23A2, SLC25A16, SLC26A6, SLC29A1, SLC2A8, SLC30A6, SLC35E3, SLC36A1, SLC36A4, SLC38A10, SLC38A12, SLC40A1, SLC41A2, SLC43A2, SLC49A4, SLC4A10, SLC7A6OS, SLC9A1, SLC9A7, SLF1, SLF2, SMAD3, SMAD7, SMARCA2, SMC1A (PMID 22230336)
- SMC2, SMC4, SMC6, SMIM14, SMPD1, SMTN, SMYD4, SNAP29, SNORA50A, SOAT1, SOCS4, SPAG1, SPAG5, SPANXN3, SPATA18, SPATA2, SPATA7, SPC24, SPDYC, SPECC1L, SPICE1, SPINDOC, SPN, SPRTN, SRGAP2, SRPK2, SRPX2, SSH2, SSU72, ST3GAL3, STARD10, STARD9, STAT1, STAT3, STIL, STK17B, STK38, STK4, STMN1, STOM, STRIP2, STRN, STX12, STX16, STX2, STX3, STXBP3, SULF2, SULT1C4, SUPT7L, SUSD1, SUSD6, SUV39H1, SUZ12, SVIL, SWAP70, SYAP1, SYCP1, SYT7, SYTL1, SYTL2, SZRD1, TACC3, TAF12, TAF3, TAF5, TAF6, TAF8, TAGLN2, TANC1, TANGO2, TAOK2, TAP1, TBC1D22B, TBC1D2B, TBC1D31, TBCCD1, TCAF2, TCEA3, TCF19, TCF7, TCP11L1, TCP11L2, TCTA, TDP1, TDRKH, TEP1, TEX26, TEX261, TEX9, TFDP1, TGFB1, TGFBR1, TGS1, THADA, TICRR, TIE1, TIGAR, TIMELESS, TIMP1, TIMP2, TIMP4, TINAGL1, TK1, TKT, TLCD5, TLR1, TM2D2, TM7SF3, TMC7, TMED4, TMEM106C, TMEM107, TMEM115, TMEM116, TMEM138, TMEM175, TMEM176B, TMEM184B, TMEM185B, FAABTP, TMEM201, TMEM203, TMEM209, TMEM230, TMEM243, TMEM245, CDC50A, TMEM50A, TMEM51, TMEM54, TMEM59, TMEM59L, TMEM60, TMEM62, TMEM63B, TMEM65, TMEM68, TMEM9B, TMOD3, TMT1A, TMTC3, TNFRSF10B, TNFRSF10D, TNFRSF12A, TNNT3, TNS4, TOM1L2, TOP2A, TOPBP1 (PMID 22230336)
- TOR1B, TOR3A, TP53I3, TP53INP1, TP53TG1, TPD52L1, TPSG1, TRAF2, TRAF3, TRAIP, TRAK1, TRAK2, TRAPPC1, TRAPPC10, TRAPPC9, TRIAP1, TRIM22, TRIM26, TRIM32, TRIM33, TRIM5, TRIP13, TRMT10B, TROAP, TRPC1, TRPV4, TSC2, TSGA10, TSPAN13, TSPAN3, TSPAN31, TSPAN33, TTC17, TTC31, TTC7A, TTF2, TTI1, TTK, TTLL1, TTLL3, TTPAL, TUBA4A, TUBB4B, TUBB6, TYK2, TYMS, TYMSOS, UACA, UBE2A, UBE2C, UBE2S, UBE2T, UBE3B, UBE3C, UBR7, UCA1, UCHL3, UCN2, UFD1, UGGT2, UHMK1, ULK3, UNC13A, UNC45A, UNK, URGCP, USP11, USP19, USP48, VCL, VDAC3, VEZF1, VPS18, VPS35, VPS39, VPS45, VRK1, VRK3, WBP1, WBP2, WDHD1, WDR31, DCAF10, WDR62, WDR7, WDTC1, WEE1, WIPI1, WIPI2, WSB1, XPC, XPNPEP1, XRCC2, YKT6, YPEL3, YTHDF1, ZBTB25, ZBTB34, ZC3HAV1L, ZCCHC8, ZDHHC16, ZDHHC5, ZDHHC6, ZFPM1, ZFTRAF1, ZFYVE16, ZFYVE19, ZGRF1, ZMAT3, ZMYM1, ZNF100, ZNF106, ZNF189, ZNF200, ZNF266, ZNF273, ZNF280B, ZNF280C, ZNF337, ZNF362, ZNF367, ZNF382, ZNF415, ZNF430, ZNF431, ZNF440, ZNF445, ZNF48, ZNF483, ZNF519, ZNF540, ZNF550, ZNF627, ZNF66, ZNF680, ZNF695, ZNF724, ZNF79, ZNF83, ZNF833P, ZNF90, ZSCAN23, ZSCAN4, ZSWIM1, ZWINT, ZYG11B (PMID 22230336)
- AACS, AAK1, AARS1, ABCA3, ABCG1, ABHD3, ABL1, ABL2, ACOXL, ACRBP, ACTN1, ADAMTSL4, ADAT3, ADCY7, ADGRB2, ADGRD1, ADGRG2, ADORA2B, AFAP1, AFAP1L1, AGO2, AGPAT5, GPAT3, AKNA, AKT3, ALOXE3, ALPK2, ALPK3, ALX3, AMIGO3, ANGPTL4, ANK2, ANKLE2, ANKRD1, ANKRD33B, ANKRD50, ANKRD54, ANXA1, ANXA3, ANXA5, AP5Z1, APBA1, APCDD1L, ARAP2, ARHGAP23, ARHGAP28, ARHGAP32, ARHGAP39, ARHGDIA, ARHGEF2, ARHGEF4, ARID3B, ARIH2, ARK2C, ARPC1B, ASAP2, ASPHD2, ATG101, ATG4B, ATP11A, ATP13A2, ATP13A3, ATP1B3, ATP2B4, ATXN2L, AXIN1, B4GALT2, BACH2, BATF3, BCAR3, BCAS4, BCORL1, BDKRB2, BEND7, BEX5, BHLHE40, BHLHE41, BIN1, BLTP3A, BRI3, BRSK2, BSN, BTBD19, BUD23, BUD31, C17orf67, C1orf159, C1QL1, C22orf23, C6orf141, CABP1, CADM1, CALN1, CAMSAP1, CARD9, CASZ1, CATSPERG, CBX2, CCDC136, CCDC163, CCDC85B, CCDC92, CCL20, CCL5, CCND1, CCND2, CCNI, CCNJL, CD200, CD274, CD70, CDC42EP1, CDCP1, CDKN2B, CDR2L, CDRT4, CDYL, CEP164, CEP19, CERS5, CETN4P, CFAP119, CGB7, CHPF, CHRNA5, CHRNA7, CHST1, CHST11, CHST3, CHST8, CHSY1, CHSY3, CIDECP1, CIZ1, CLDN1, CLDN9, CLGN, CLIC4, CLIP1, CLIP2, CMIP, CMKLR2, CNIH4, CNTNAP2, COL12A1, COL4A1, COL4A2, COL5A1, COLGALT1, COLGALT2 (PMID 29067470)
- CORIN, CORO1C, CPA4, CPEB2, CPNE4, CRACDL, CRMP1, CRYBB2, CSF1, CSPG5, CSRP1, CTXN1, CX3CL1, CYLD, CYRIA, CYYR1, DACH2, DACT1, DACT3, DAGLB, DBN1, DCBLD1, DCLK1, DCT, DCUN1D3, DGCR5, DGKH, DHDH, DHX34, DIPK1B, DKK2, DNAAF3, DNAJB2, DNAJB9, DNAJC1, DNAJC6, DNM1P41, DNMT3L, DOCK11, DOCK5, DPYSL3, DRC10, DUSP12, DUSP18, DUSP4, DUSP5, DUSP6, DUSP7, DUSP8, DVL3, DYNLT4, EDA, EDNRA, EGFR, EGR2, EHBP1L1, EHD4, EIF2S2, EIF4A3, EIF4EBP1, EIF4EBP2, EML1, EML5, EML6, ENC1, ENOX1, ENTR1, ENTREP1, EPHA2, EPHA5, EPHB2, ERC2, EREG, ERVMER34-1, ETS1, EVA1B, EVC, EVC2, EXT1, EXTL3, F3, FAM110B, FAM131A, FAM13B, FAM167A, FAM168B, FAM219A, FAM222A, FAM227A, FAM3C, FAM43A, FAM53A, FAM53B, RUMY4, FAM86B3P, FAM86DP, FAM86JP, FAM89A, FANCE, FARP1, FBXL7, FBXO42, FBXW4, FCGR1A, FCGR1BP, FGF7P6, FGFR2, FHDC1, FHL1, FHL2, FICD, FILIP1L, FLNA, FLNB, FLRT2, FMNL2, FOSL1, FOXF1, FOXK2, FOXO3B, FOXP4, FSTL3, FXYD5, FZD1, FZD7, GAB3, GABRA3, GALNT18, GAREM1, GARRE1, GARS1, GAS5, GATAD2A, GCC1, GDF11, GDF15, GDPD5, GFPT1, GGN, GJA3, GJB5, GKAP1, GLIPR2, GLIS2, GLIS3, GNB2, GNG11, GNPDA1, GNPDA2, GORASP2 (PMID 29067470)
- GPC2, GPC5, GPCPD1, GPR161, GPRIN1, GPSM1, GRB10, GRK5, GRK6, GSTT1, GTF2A1, GTF2IRD1, GTF2IRD1P1, GTPBP2, GYPC, H1-0, H2AC11, H2AC13, H2AC15, H2AC20, H2AC7, H2AC8, H2AJ, H2AZ1, H2BC15, H2BC17, H2BC20P, H2BC6, H2BC8, H4C12, H4C3, H4C4, H4C5, H4C8, H4C9, HABP4, HAP1, HCFC1R1, HCG9, HCN4, HDAC11, HDAC9, HDX, HECA, HERC5, HES6, HES7, HILPDA, HIVEP2, HM13, HMGA1, HMGA2, HOMER3, HRH1, HS6ST1, HSD11B1L, HSDL1, HSPA12A, HSPA5, HSPB6, HSPG2, HTR7P1, HYOU1, IARS1, ICOSLG, IER3, IFFO2, IFNE, IGFBP3, IGFBP7, IL15, IL15RA, IL18, IL1RAP, IL31RA, IL6, IMPDH1, INE2, INHBB, INTS1, IQCB1, IQCN, IRAK2, ITGA11, ITGA2, ITGA6, ITGB3, ITPKA, ITPRIP, JAG1, JARID2, JDP2, JOSD1, JPH1, KANSL3, KATNIP, KCNC3, KCNK13, KCNQ5, KCTD17, KCTD8, KIAA0930, KIF21B, KLC1, KLF11, KLF16, KLF4, KLHL29, KSR1, KTI12, LAGE3, LAMA1, LAMB2P1, LCA5, LCA5L, LHFPL2, LHFPL6, LIMK1, LINC02693, LMCD1, LONRF2, LPAL2, LRCH4, LRP12, LRP8, LRRC37A3, LRRC73, LRRC75A, LRRC9, LRRFIP1, LRWD1, LTBP1, LYSMD4, MADCAM1, MAF, MAF1, MAFK, MAL2, MAN1C1, MANF, MAP1A, MAP1LC3A, MAP1LC3B2, MAP2, MAP2K3, MAP3K9, MAP4, MAPKAPK2, MAPKBP1, MARCHF3 (PMID 29067470)
- MARCHF5, MARCKS, MARS1, MAST2, MCOLN3, MCPH1, MCRIP1, MDGA1, MEF2C, MERTK, METTL22, MEX3B, MEX3C, MEX3D, MGAT5, MIDEAS, MIPEPP3, MIR100HG, MIR10B, MIR139, MIR143, MIR181D, MIR224, MIR3065, MIR3144, MIR3613, MIR3614, MIR4454, MIR4485, MIR7705, MIR887, MLXIP, MMD, MMP16, MMP3, MOB3A, MOXD1, MPP3, MPZL1, MRC2, MSC, MSR1, MTHFD1L, MTSS2, MYADM, MYH9, MYO9B, NANOS1, NAV1, NAV2, NBPF1, NCAM1, NCDN, NCF2, NCK2, NCOR1P1, NCS1, NDE1, NEBL, NEK11, NFE2L1, NFKB2, NGFR, NGRN, NHS, NHSL1, NKD2, NOXO1, NPIPA1, NPTX2, NPTXR, NR4A1, NR6A1, NRF1, NRXN3, NSMF, NT5M, NTN4, NUDT4, NXN, OGFRL1, ORAI1, OSBP2, OSMR, OTUD7A, P2RX5, P2RX7, P3H2, PABPC4, PACS1, PAK2, PAMR1, PAQR4, PAQR5, PARM1, PAX8, PDE10A, PDE1C, PDE5A, PDGFRB, PEAK1, PGBD5, PGM3, PHETA1, PHGDH, PHLDA1, PHLDA2, PHLDA3, PIK3R2, PIK3R3, PKD1, PKD1P1, PKIA, PLA2G4C, PLAC8L1, PLCD3, PLD5, PLEKHA8, PLEKHG1, PLIN2, PLVAP, PLXNA1, PLXNA2, PMEPA1, PNMA1, PODXL, POLE4, POPDC2, PPARG, PPDPF, PPIL6, PPM1E, PPM1J, PPM1L, PPP1R14C, PPP1R3F, PRAG1, PRDM4, PRELID3A, PRICKLE1, PRMT2, PROSER1, PRRC2B, PRUNE2, PRX, PSPH, PTCHD3P1, PTHLH, PTPN12, PTPN14 (PMID 29067470)
- PTPRJ, PTX3, PUS7, NECTIN1, RAB23, RAB3IL1, RALGPS1, RALY, RAP1GAP2, RAP2A, RAPGEF1, RASA4, RASD1, RASD2, RBCK1, RBM6, RCAN2, RCC1, RELB, RELL2, RELT, RETREG2, RFESD, RFK, RFX2, RFX3, RGMB, RIMS3, RNF122, RNF187, RNF24, RNPS1, ROBO2, ROGDI, ROR2, RP9P, RPL28, RPL36, RPP25, RPS6KA2, RRP7A, RTL8A, RTN2, RTN3, RTN4, RTN4R, RUBCN, RUNDC3A, RUNX1, RUNX2, RUSC2, S100A11, SARS1, SCG5, SCN3B, SCN9A, SELENOS, SELPLG, SEMA3C, SERAC1, SERP1, SERPINB8, SERPINE2, SGPL1, SH2B2, SH2B3, SH3BP2, SH3BP4, SH3GL1, SH3KBP1, SH3RF1, SH3RF3, SHB, SIPA1L2, SKI, SKIL, SLC10A3, SLC13A4, SLC16A1, SLC1A4, SLC1A5, SLC22A4, SLC25A30, SLC26A2, SLC26A4, SLC27A4, SLC28A2, SLC2A13, SLC35F6, SLC38A1, SLC39A10, SLC39A6, SLC3A2, SLC52A2, SLC5A6, SLC68A1, SLC6A17, SLC6A6, SLC6A8, SLC6A9, SLC75A1, SLCO3A1, SLCO5A1, SLIT2, SMCR8, SMG1, SMTNL1, SMURF1, SMURF2, SNAPC2, SNHG15, SNHG5, SNPH, SNX29, SOCS1, SOCS7, SOWAHC, SOX4, SPECC1, SPHK1, SPIDR, SPIRE1, SPIRE2, SPOCK2, SPRED1, SPRED2, SPRED3, SPTBN5, SPX, SRGAP1, SRGAP2D, SSH1, STAC, STC1, STIM1, STK10, STK24, STK32A, STK35, STON2, STPG1, STX11, STX1A, STX6, SUCO, SULT1A4, SURF2, SYNJ2, SYP, TACC2 (PMID 29067470)
- TANC2, TAP2, TAS2R5, TBC1D15, TBL1X, TBX20, TBX3, TEC, TENM3, TFAP2A, TFAP2E, TGFA, TGFB2, TGIF1, THBS1, THOC6, THSD1, TLE4, TLN2, TLNRD1, TLR2, TMED5, TMEM132A, TMEM158, TMEM178B, TMEM191A, TMEM217, TMEM231, TMEM250, TMEM268, TMEM79, TMEM87A, TMSB10, TMTC2, TNC, TNFRSF21, TNFRSF9, TNFSF9, TNNI3, TNRC18, TP53I11, TPBG, TPM4, TPPP, TPRXL, TPST2, TRIB1, TRIM25, TRIM47, TRIM56, TRIM62, TRIM9, TRIML1, TRIO, TRNP1, TSLP, TSPAN5, TSPEAR, TTC23L, TTC39B, TTC7B, TTLL11, TUBB, TUBE1, TULP4, TUSC3, TYRO3, UAP1, UBASH3B, UBN1, ULK1, UNC5B, UPP1, UPP2, UQCRHL, USP25, USP31, USP32P2, UXS1, VAT1, VCAN, VDR, VEGFA, VGF, VGLL4, VSIR, VWA5B2, WARS1, WARS2, WASL, WDR25, WFS1, WNK1, WNK4, WNT4, WNT7B, XPOT, YARS1, YPEL1, ZC3H12C, ZCCHC14, ZEB2, ZFAND3, ZFP36L1, ZMIZ1, ZMYND15, ZMYND19, ZNF124, ZNF143, ZNF213, ZNF222, ZNF333, ZNF425, ZNF432, ZNF433, ZNF449, ZNF598, ZNF674, ZNF70, ZNF703, ZNRF2P2, ZSWIM4 (PMID 29067470)
- ABHD17B, ABHD5, ABTB2, ACTRT3, ACVR2A, ADCK2, ADM, ADPRM, AFF4, AGTPBP1, AHCTF1, AKAP12, AKIRIN2, AKR1C1, ALAS1, ALS2, AMD1, AMPD3, ANKMY2, ANKRD11, ANKRD13A, ANKRD37, AP1S2, APOLD1, AQP3, ARG2, ARHGAP20, ARHGAP26, ARHGEF7, ARIH1, ARK2N, ARL3, ARL4D, ARL6IP6, ARMCX1, ARPP19, ARSK, ASNS, ASPG, ATF3, ATF4, ATF7IP, ATF7IP2, ATG12, ATP11B, ATP2B1, AVPI1, B3GNT2, B4GALT6, BAG3, BAMBI, BASP1, BBIP1, BBLN, BCAS2, BCL2L11, BCLAF1, BEX2, BLOC1S3, BLVRA, BMP6, BNIP3L, BRAF, BRD2, PRMT2IP, C1orf50, C1orf52, C2orf76, C3P1, C7, C9orf72, CACYBP, CALCA, CAPRIN2, CBFA2T2, CBR3, CBX4, CCDC59, CCDC93, CCN1, CCN2, CCNL1, CCNYL1, CCS, CCSAP, CCSER2, CD55, CDADC1, CDC42EP3, CDKN1A, CDKN1C, CDKN2AIP, CDKN2D, CDO1, CDR2, CEBPG, CELF1, CEP85L, CERS6, CFAP20, CGGBP1, CHAC1, CHCHD7, CHORDC1, CIART, CIRBP, CKAP5, CKS2, CLDN23, CLDND1, CLK1, CLN8, CNDP1, CNNM4, CNRIP1, COQ10B, CPEB4, CPSF6, CREM, CRIM1, CRY2, CRYAB, CSGALNACT2, CSKMT, CSRNP1, CSRNP2, CSRP2, CTH, CTNNB1, CUL1, CXADRP1, CXCL8, CYP1B1, CYP2U1, DAAM1, DDIT3, DDIT4, DEDD2, DESI2, DGAT1, DLG5, DLGAP4, DMAC2, DNAJA1, DNAJA4, DNAJB1, DNAJB4, DNAJB6, DNAJC7, DUSP1 (PMID 21420995)
- DUSP10, DYRK3, EDNRB, EFL1, EFNB2, EGR1, EIF4A1, ELL2, ELOVL5, ELP2, ENDOD1, ENSA, EPB41L4A-AS1, EPB41L5, ERN1, ERRFI1, ETNK1, ETV5, EZH2, FADS1, FADS3, FAM107B, SIRAL1, FAM220A, FAM241A, FAM53C, SACK1D, FASN, FBXL20, FBXO33, FBXO34, FBXO45, FEM1C, FGF21, FGFR1, FGFR1OP2, FKBP4, FNBP1, FOS, FOSB, FOXO1, FOXO3, FOXQ1, FTCD, FTH1, FUS, FXR1, FXYD1, FZD8, G3BP1, GADD45A, GADD45B, GAREM1, GCLC, GCLM, GCOM1, GEM, GIGYF2, GLA, GLCCI1, GLS, GMNN, GNA13, GNAI1, GPAT3, GPATCH2L, GPBP1, GPER1, GPR146, GPRC5A, GRHL1, GSDME, GTF2B, GZF1, H1-10, H1-2, H1-6, H2AC18, H2AC6, H2AX, H2BC11, H2BC12, H2BC12L, H2BC21, H2BC4, H2BC5, H2BC9, H4C11, HAPSTR1, HAUS3, HBEGF, HBP1, HES4, HEXIM1, HEY2, HGSNAT, HIC2, HMGB2, HMOX1, HNRNPA1, HNRNPA2B1, HNRNPM, HOMER1, HPSE, HSD17B6, HSP90AA1, HSP90AB1, HSPA13, HSPA1L, HSPA2, HSPA4L, HSPA6, HSPA8, HSPD1, HSPH1, IER2, IER5, IFNGR1, IFRD1, IKBKG, IKZF5, IL6R, ING1, ING2, IRF7, IRS2, ISCA1, JUN, JUNB, JUND, KANSL2, KATNBL1, KBTBD8, KCNK1, KCNQ1OT1, KDM1B, KDM7A, KHDRBS1, KHDRBS3, KITLG, KLF2, KLF5, KLF6, KLF9, KLHL20, KLHL21, KLHL24, KLHL25, KLHL28, KPNA4 (PMID 21420995)
- LCAT, LDLR, LIN52, LINC00304, LINC00597, LMO4, LRIF1, LRP11, LRRFIP2, LSMEM1, LZTS3, MAFB, MAFF, MAP1B, MAP1LC3B, MAP3K14, MAPK9, MAPRE1, MARCKSL1, MCU, MED26, MED28, MED31, METRNL, MIB1, MIDN, MKNK2, MMP1, MMP10, MOB4, MORF4L2, MOSPD1, MPRIP, MRPL18, MRPL41, MRPS6, MSX1, MT1M, MT1X, MTERF3, MTHFD2, MTMR9, MXD1, MYL9, MYLIP, NATD1, NDEL1, NDRG1, NDUFV3, NEDD4L, NFIL3, NFKBIZ, NFYA, NFYB, NGLY1, NKX3-1, NOCT, NOL3, NPC1, NQO1, NR1D2, NR2F1, NUP58, NXF1, OGA, OGT, OSBPL10, OSBPL6, OSER1, OSGIN1, OTUD1, OTUD3, PABIR1, PAG1, PARD6G-AS1, PAXBP1, PCBP2, PDE4DIP, PDGFA, PEA15, PEG10, PER1, PER3, PGD, PGM2, PHF20, PHLPP2, PIAS1, PIGA, PIK3C2A, PIM1, PITHD1, PKIB, PKNOX1, PLA2G12A, PLD6, PLEKHF2, PLEKHM1, PLIN5, PLK3, PMAIP1, PNP, PNPLA8, POLR1D, POLR2A, POLR2D, POR, PPARD, PPFIA1, PPM1B, PPM1D, PPP1R15A, PPP1R1A, PPP1R3C, PPP3CA, PPP6R3, PPTC7, PRDM2, PRKCB, PRKRA, PRNP, PRPF39, PSAT1, PSD3, PTPRK, PTTG1, PXYLP1, RAB10, RAB18, RAB3A, RABIF, RAP2B, RASSF8, RBM14, RBM15, RC3H1, RDH16, RELL1, RGCC, RGS16, RGS2, RHBDD2, RIOK2, RIOK3, RIPK4, RLF, RMND5A, RND1, RND3, RNF114 (PMID 21420995)
- RNF19B, RORA, RPL22L1, RPS16P5, RSAD2, RSRC2, RSRP1, RTF1, RUNDC3B, RYBP, SAT1, SAYSD1, SCAF4, SDC4, SDE2, SEC61A2, SERPINB9, SERPINE1, SERPINH1, SERPINI1, SERTAD1, SERTAD2, SESN1, SESN2, SESN3, SFPQ, SGMS2, SH3BP5, SIK1, SIRT1, SKP1, SLBP, SLC19A2, SLC20A1, SLC25A25, SLC25A27, SLC25A33, SLC2A3, SLC30A1, SLC41A1, SLC48A1, SLC5A3, SLC66A1, SLC7A11, SLC7A5, SLFN5, SMIM29, SMIM7, SNAI2, SNAP23, SNHG1, SNHG12, SNHG32, SNHG8, SNN, SNORA28, SNORD89, SP4, SPAG9, SPATA2L, SPATS2L, SPRY4, SPSB1, SPTAN1, SPTLC2, SQSTM1, SRGAP2C, SRSF3, SRSF5, SRXN1, STAM2, STARD5, STIM2, STIP1, STK17A, STK26, STK3, STK40, STXBP1, SUN1, SYNM, TAF15, TAF7, TAPT1, TARS3, TBC1D20, TBC1D7, TBC1D8, TBPL1, TENT4A, TENT4B, TENT5C, TERF2IP, TES, TESK1, TESK2, TEX30, TFPI2, TIMP3, TIPARP, TJP2, TLE1, TLE3, TMEM170A, TMEM38B, TMEM41A, TMEM47, TMEM50B, TNRC6C, TP53BP2, TP53INP2, TRA2A, TRIB3, TRIM24, TRIM35, TRNAU1AP, TSC22D2, TSC22D3, TTL, TTLL7, TUFT1, TULP3, TUT7, TWSG1, TXNDC16, TXNRD1, U2AF1, UBALD2, UBAP2, UBE2B, UBE2D3, UBE2G1, UBE2H, UBE2Z, UBQLN1, UBTD2, UCHL1, UGCG, ULBP2, UNKL, UQCC5, USPL1, VAMP1, VASN, VCPKMT, VMP1, VPS37B, WASHC4, WDR19, WDR47 (PMID 21420995)
- WWC3, WWTR1, XPR1, YPEL5, YWHAG, ZBTB11, ZBTB21, ZBTB43, ZC2HC1A, ZCCHC2, ZDHHC18, ZEB1, ZFAND2A, ZFAND5, ZFAND6, ZFAS1, ZFYVE1, ZNF207, ZNF267, ZNF443, ZNF473, ZNF555, ZNF57, ZNF697, ZNF844, ZSWIM6, ZXDC (PMID 21420995)
- ABCA8, ABCB1, ABCC9, ACBD4, ACSL5, ACSL6, ACYP2, ADAM22, ADAM28, ADAM30, ADAMTS8, ADGRA3, ADGRE3, ADGRF5, ADGRG4, ADH7, ADHFE1, ADRA1B, AGPAT4-IT1, AKAP1, ALB, ALPK1, AMY2B, ANKAR, ANKK1, ANKRD20A11P, ANKRD36B, ANKS4B, ANP32A-IT1, ANP32D, AP3M2, AP4B1, AP4E1, APOBEC3A, APOL3, AQP11, ARB2A, ARF3, ARHGAP17, ARHGAP24, ARID2, ARL4C, ARL5B, ARSD, ASH1L, ASTE1, ATMIN, ATP1B1, ATP4A, ATR, ATXN7, B3GALT4, B3GNT6, BBOF1, BBS1, BCL11A, BCL2, BHMT2, BIN3-IT1, BRD7P3, C10orf88, C11orf21, C16orf46, C1GALT1, C1QTNF3, C1QTNF8, C1QTNF9, C5, CALB1, CBLB, CBLC, CCDC141, CCDC191, CCDC24, CCDC68, CCDC82, CCDC88B, CCER1, CCR2, CCR7, CD2, CD247, CD37, CD3G, CD7, CD96, CDC42, CDCA7, CDH24, CDK12, CDK15, CEACAM3, CEP104, CEP162, CEP68, CFDP1, CFH, CHGA, CHM, CHP1, CHRDL1, CHRNA10, CHRNA9, CHRND, CILP, CITED1, CLDN14, CLEC2D, CLEC4A, CLIP4, CLUHP3, CLVS2, CNGA3, CNKSR2, CNOT6L, CNTN4, COL24A1, COL28A1, COL8A1, COL9A1, COMMD7, COX11, CPB1, CPN2, CPNE5, CRCP, CREB5, CREBRF, CRHR1, CRMA, CRYBG3, CSF3R, CST8, CTBP1-DT, CTNNBL1, CX3CR1, CXCL13, CXCL5, CXCL6, CXCR6, CYP19A1, CYP2A6, CYP2E1, CYTH4, DCAF8, DDX10, DDX3Y, DENND1C, DENND2A, DGKB (PMID 26690555)
- DHRS9, DLX6, DMKN, DMTF1, DNAH6, DNAJC19, DNAJC5B, DPYD, DRC3, DRD2, DYNLT5, DZIP3, E4F1, EAF1, ECRG4, EDIL3, EFNB3, EGR4, EPC1, EPM2A, EPPK1, EPX, EVI2B, EXPH5, FAM111A, FAM120B, FAM133A, FAM13A, ZBED8L, FAM209B, FAM30A, FAM86B1, FANCF, FBXO24, FCHSD2, FGF13, FGL2, FGR, FKBP6, FSIP2, FYB1, FZD9, GABRA6, GALNT10, GALNT3, GARIN6, GATM, GBP2, GBP3, GBP4, GBP6, GCH1, GDAP1, GFI1, GGT6, GIMAP6, GIMAP8, GJA9, GLI3, GNAL, GNL3L, GOLGB1, GP2, GPNMB, GPR171, GPR173, GPR4, GREB1, GSDMA, GSTA1, GSTT2, GTF2H3, GUCY1B1, GVINP1, GZMM, H1-8, H3-3A, H3C3, H3C8, HBA1, HBA2, HCLS1, HCN3, HERC6, HHLA2, HLA-B, HLA-C, HLA-DMB, HLA-DPB1, HLA-DQA1, HLA-DQB1, HLF, HMCN1, HNRNPA1L2, HOXA1, HPCAL4, HPSE2, HS3ST1, HSD11B2, HSFY2, HSH2D, HVCN1, ICAM3, ICE2, ICOS, IFIH1, IFIT3, IFITM1, IFNA2, IGHV5-78, IK, IKBKE, IKZF1, IL10RA, IL1R1, IL2RG, IL3, IL4, IL4R, IL7R, INE1, IRF8, IRF9, ISG20, ISLR2, ITGA4, ITLN1, ITPKB, ITPR3, IZUMO2, KAT6B, KCNE2, KCNE4, KCNG4, KCNH6, KCNJ5, KCTD14, KHDRBS2, KIF5C, KLC3, KLF8, KLHL34, KLK2, KLRG1, KMT2A, KNDC1, KRT86, KRTAP4-7, KY, L1TD1 (PMID 26690555)
- L3MBTL1, LAMB3, LASP1, LBP, LCE2A, LCE2C, LCP1, LEPROTL1, LINC00324, LINC00528, LINC01138, LRCH3, LRRC10, LRRC74B, LRRC8E, LY6G5C, LY75, LYN, LYPD8, LYZ, LYZL4, MAGEA11, MAGEA9, MALAT1, MAP3K8, MAP4K5, MAPK8IP2, MBNL1, MCHR2, MCM3AP-AS1, MDFI, MEDAG, MEF2A, MEI1, METTL21A, MLIP, MS4A6A, MTHFR, MTMR10, MTSS1, MTUS1, MVD, MX2, MYL2, NCR1, NCR3, NDST1, NELL2, NGF, NKAIN2, NKG7, NKTR, NLRP3, NMUR1, NR3C2, NT5C2, NTN1, NUAK2, NUDT12, OBP2B, ODAD2, OFCC1, OLFM3, OR4F6, OR4Q3, OR5D13, OR5D14, OR5M10, OR5M11, OR5P3, PAH, PALS1, PALS2, PARP12, PARP8, PBRM1, PCDH11Y, PCNX3, PCSK5, PDE9A, PDZD7, PEX3, PHACTR4, PHF11, PHF8, PHOSPHO2, PIEZO2, PIGR, PIK3IP1, PIKFYVE, PILRA, PITPNM2, PKD2, PKNOX2, PLA2G2E, PLAC8, PLCD4, PLD4, PLEK, PLXDC2, PNN, PNPT1, PPAT, PPFIA2, PPP1R13B, PPP3CC, PRDM12, PRDM13, PRDM14, PRDM16, PREX1, PRKAG2, PRKX, PRR4, PRR5L, PRRC1, PSG1, PSMB10, PSME2, PSME3IP1, PTER, PTGER4, PTPN4, PTPN7, PTPRC, PVRIG, RAB3C, RAB4B, RAB6B, RAB9B, RAPGEF5, RASA2, RASAL3, RASGRF2, RASGRP1, RASL10A, RAX2, RBM19, RCAN3, RCN1, RHBDD1, RHBDL3, RHEBL1, RIPK3, RORB, RORC, RRN3, RRP12, RUNX1-IT1, S1PR4 (PMID 26690555)
